Pathway figure: CRISPR‐based modulation of the WUSCHEL (WUS) regulatory network for meristem engineering and crop improvement
Paper: WUSCHEL Transcription Factor: From Stem Cell Maintenance to Crop Improvement. Zishan Ahmad, et al. Adv Sci (Weinh). 2026 Apr;13(24). PMC13116129, F5

Caption: CRISPR‐based modulation of the WUSCHEL (WUS) regulatory network for meristem engineering and crop improvement. (A) Schematic representation of the WUS regulatory network in the shoot apical meristem (SAM). (B) CRISPR‐mediated attenuation of CLV3 signaling alters the CLAVATA‐WUSCHEL (CLV–WUS) feedback loop, indirectly enhancing WUS activity and leading to increased meristem size. (C) Programmable transcriptional activation of WUS (CRISPRa) using dCas9‐VP64 targeted to the WUS promoter enhances WUS expression and promotes meristem activity. (D) Programmable transcriptional repression of WUS (CRISPRi) using dCas9‐KRAB reduces WUS transcription, resulting in decreased meristem size. (E) WUS transcription can be fine‐tuned through targeted modulation of WUS expression through promoter editing (e.g., prime editing of cis‐regulatory regions), which results in regulated meristem size modification. (F) Improved floral organ and spikelet number in rice, improved regeneration and genome editing efficiency in maize, increased locule number and fruit size in tomatoes, and improved embryogenic callus (EC) formation and regeneration in cotton are examples of crop improvement outcomes brought about by WUS pathway modulation
